GPI13 (SGD:S000003954)
GO-CAM causal activity model. Organism: Saccharomyces cerevisiae S288C.

Annotated activities:
- GPI13 has mannose-ethanolamine phosphotransferase activity [PMID 12441642]
- GPI13 acts in GPI anchor biosynthetic process [PMID 12441642]
- GPI13 has transferase activity, transferring phosphorus-containing groups [PMID 10793139]
- GPI13 has zinc ion binding [PMID 30358795]
Other statements:
- GPI13 (located in endoplasmic reticulum) [PMID 26928762]